Ligand: compound 52 [PMID: 9677190]
Type: synthetic organic

Targets:
- cyclin dependent kinase 1 [CDK1] (inhibitor, inhibition; pIC50 6.5; human; PMID 9677190)
- glycogen synthase kinase 3 beta [GSK3B] (inhibitor, inhibition; pIC50 7.5; human; PMID 18077363)